MNXR201669: reaction in the MetaNetX namespace

Reaction: orotate (MNXM235) [side 1] + nicotinate (MNXM274) [side 2] = orotate (MNXM235) [side 2] + nicotinate (MNXM274) [side 1]
Mass and charge balanced. Transport between compartments.
Compounds:
- orotate (MNXM235; chebi:30839), C5H3N2O4, charge -1, SMILES O=C1C=C(C(=O)[O-])NC(=O)N1
- nicotinate (MNXM274; chebi:32544), C6H4NO2, charge -1, SMILES O=C([O-])C1=CN=CC=C1

The same reaction in each source database:
- Rhea 72039: orotate(out) + nicotinate(in) = orotate(in) + nicotinate(out)
